# SCIN
Organism: Homo sapiens

Complexes listed under this subunit:
SCIN x8 [PDB; PDB:3fg6, PDB:5a1k]